Organisms with evidence: Tetrahymena pyriformis, Trypanosoma cruzi
Source: MetaCyc
The source copy stores no step order; order and directions below are inferred from shared metabolites.

Reactions in order:
1. H+ + phosphoenolpyruvate <=> 3-phosphonopyruvate (EC 5.4.2.9)
   enzyme: phosphoenolpyruvate phosphomutase [Streptomyces viridochromogenes], encoded by ppm (Q5IW38)
   enzyme: phosphoenolpyruvate mutase [Tetrahymena pyriformis], encoded by ppm (P33182); cofactors: Mg2+; inhibited by hydrogencarbonate (noncompetitive), sulfite (noncompetitive), nitrate (noncompetitive), oxalate (competitive)
   enzyme: phosphoenolpyruvate phosphomutase [Streptomyces luridus], encoded by dhpE (D7PC17)
   enzyme: phosphoenolpyruvate phosphomutase [Kitasatospora phosalacinea], encoded by ppm (A0A0M3WNK3)
   enzyme: phosphoenolpyruvate mutase [Mytilus edulis], encoded by PEMT (P56839); cofactors: Mg2+, Co2+, Mn2+, Zn2+
   enzyme: phosphoenolpyruvate phosphomutase [Bacillus spizizenii ATCC 6633 = JCM 2499], encoded by rhiH (D4HRI5)
   enzyme: phosphoenolpyruvate mutase [Streptomyces rubellomurinus], encoded by frbD (VM95_23210)
   enzyme: phosphoenolpyruvate phosphomutase [Streptomyces wedmorensis], encoded by fom1 (P96074)
2. H+ + 3-phosphonopyruvate => phosphonoacetaldehyde + CO2 (EC 4.1.1.82)
   enzyme: phosphonopyruvate decarboxylase [Streptomyces luridus], encoded by dhpF (D7PC18)
   enzyme: phosphonopyruvate decarboxylase [Streptomyces viridochromogenes], encoded by ppd (SSQG_01038)
   enzyme: phosphonopyruvate decarboxylase [Streptomyces wedmorensis], encoded by fom2 (Q56190)
   enzyme: 3-phosphonopyruvate decarboxylase [Bacillus spizizenii ATCC 6633 = JCM 2499], encoded by rhiF (D4HRI3) + rhiE (D4HRI2)
   enzyme: phosphonopyruvate decarboxylase, gene not recorded
   enzyme: phosphonopyruvate decarboxylase [Kitasatospora phosalacinea], encoded by ppd (A0A0M3WNE9)
   enzyme: phosphonopyruvate decarboxylase [Bacteroides fragilis], encoded by aepY (A0A0K6BUV8)
3. phosphonoacetaldehyde + L-alanine <=> (2-aminoethyl)phosphonate + pyruvate (EC 2.6.1.37)
   enzyme: 2-aminoethylphosphonate aminotransferase [Pseudomonas aeruginosa], encoded by phnW (PA1310); cofactors: pyridoxal 5'-phosphate; inhibited by carboxymethoxylamine, L-cysteine, ethylphosphonate (competitive), Hg2+, (aminomethyl)phosphonate, propylphosphonate (competitive), hydroxylamine, methylphosphonate (competitive), D-cycloserine
   enzyme: phosphonoacetaldehyde transaminase [Bacteroides fragilis], encoded by aepZ (Q5LE55)

Genes (14): ppm, dhpE, PEMT, rhiH, frbD, fom1, dhpF, ppd, fom2, rhiF, rhiE, aepY, phnW, aepZ

Pathway name: 2-aminoethylphosphonate biosynthesis

Identifier: PWY-6839
Pathway class: Phosphonate Compound Biosynthesis
Expected taxonomic range: Bacteria; Opisthokonta; Euglenozoa; Alveolata
Key reactions: phosphoenolpyruvate phosphomutase
References: PMID 2584202, 3132161, 2121271, 16981709, 4967076, 4622267, 12941637, 8605214, 19191873, 12672809, 3138545, 19732869, 1009132

Summary:
General Background

Phosphonates are compounds that contain a carbon-phosphorus bond which provides chemical and biochemical stability. Phosphonates are synthesized as secondary metabolites by a variety of prokaryotes and lower eukaryotes and are part of the global phosphorus cycle (in [PMID 16981709, 19191873]). phosphoenolpyruvate is the key precursor of phosphonate biosynthesis (in [Bowman88]). Formation of the carbon-phosphorus bond in phosphonates is catalyzed by the key enzyme phosphoenolpyruvate mutase EC 5.4.2.9, as shown here in the pathway for biosynthesis of (2-aminoethyl)phosphonate. This enzyme also participates in the biosynthesis of other phosphonates, examples of which are shown in pathways fosfomycin biosynthesis, phosphinothricin tripeptide biosynthesis (bialaphos biosynthesis) and dehydrophos biosynthesis.

(2-aminoethyl)phosphonate (ciliatine) is the most common naturally occurring phosphonate. It is synthesized in eukaryotes (fungi [PMID 1009132], metazoa [PMID 19732869, 2584202, 12941637], protozoa [PMID 4967076, 4622267, 3132161, 12672809]) where it is a incorporated into cellular lipids, glycolipids and proteins by covalent linkage. However, the physiological role of such phosphonate-containing macromolecules has not yet been determined (in [PMID 12672809] and [PMID 8605214]). (2-aminoethyl)phosphonate can be degraded by soil bacteria (see pathways 2-aminoethylphosphonate degradation I and 2-aminoethylphosphonate degradation II).

About This Pathway

This pathway was first described in the free-living, ciliated protozan Tetrahymena pyriformis [PMID 4622267, 3132161]. In the first reaction phosphoenolpyruvate and 3-phosphonopyruvate are reversibly interconverted by a mutase which forms the carbon-phosphorus bond in 3-phosphonopyruvate [PMID 3138545]. Although the reaction equilibrium strongly favors phosphoenolpyruvate formation, studies have suggested that the phosphomutase and the α-ketodecarboxylase reaction that follows are coupled and phosphoenolpyruvate is shuttled from one active site to the other [Bowman88]. The third reaction represents an amination of phosphonoacetaldehyde as suggested by [PMID 4622267, 3132161].
